PIP5K2, phosphatidylinositol-4-phosphate 5-kinase 2 (Arabidopsis thaliana)

Lipid-related gene in the LIPID MAPS Proteome Database (LMP010799). Gene ID 844110. UniProt Q8L796.

Synonyms: phosphatidylinositol-4-phosphate 5-kinase 2; PIP5K2
EC Number: 2.7.1.68
Summary: Encodes PIP5K2, a phosphatidylinositol-4-phosphate 5-kinase (PtdIns(4)P 5-kinase 2; or PIP5K2).
Catalytic Activity: ATP + 1-phosphatidyl-1D-myo-inositol 4- phosphate = ADP + 1-phosphatidyl-1D-myo-inositol 4,5-bisphosphate.
Enzyme Regulation: Activated by binding to RABE1D.
Function: Possesses phosphatidylinositol kinase activity in vitro. {ECO:0000269 PubMed:19903693}.
Similarity: Contains 1 PIPK domain. {ECO:0000255 PROSITE- ProRule:PRU00781}.
Similarity: Contains 7 MORN repeats. {ECO:0000305}.
Subcellular Location: Cell membrane {ECO:0000269 PubMed:19903693}.
Subunit: Interacts with RABE1A, TUFA, RABE1C, RABE1D and RABE1E. {ECO:0000269 PubMed:19903693}.
KEGG pathways: Endocytosis; Inositol phosphate metabolism; Metabolic pathways
Reactome pathways: Synthesis of PIPs at the plasma membrane
GO function: 1-phosphatidylinositol-4-phosphate 5-kinase activity (IDA); ATP binding (IEA)
GO process: developmental process involved in reproduction (IMP); growth (IMP); lateral root formation (IMP); phosphatidylinositol phosphorylation (IDA); positive gravitropism (IMP)
GO component: plasma membrane (IDA)
Domains: MORN motif; Phosphatidylinositol-4-phosphate 5-kinase; Phosphatidylinositol-4-phosphate 5-kinase, C-terminal; Phosphatidylinositol-4-phosphate 5-kinase, N-terminal domain; Phosphatidylinositol-4-phosphate 5-kinase, core; Phosphatidylinositol-4-phosphate 5-kinase, core, subgroup; Phosphatidylinositol-4-phosphate 5-kinase, plant